Chorismate biosynthesis in Rhodopirellula baltica (strain DSM 10527 / NCIMB 13988 / SH1)

Class: Metabolic intermediate biosynthesis

Sub-pathway: chorismate from D-erythrose 4-phosphate and phosphoenolpyruvate
Step 2 of 7: 3-dehydroquinate synthase, gene aroB (RB1898), UniProt Q7UWN8, EC 4.2.3.4
  7-phospho-2-dehydro-3-deoxy-D-arabino-heptonate = 3-dehydroquinate + phosphate [RHEA:21968]
  Cofactors: NAD(+), Co(2+), Zn(2+)
  Location: Cytoplasm
  Evidence for the pathway: by sequence model
Step 5 of 7: Shikimate kinase, gene aroK (RB3471), UniProt Q7UU71, EC 2.7.1.71
  shikimate + ATP = 3-phosphoshikimate + ADP + H(+) [RHEA:13121]
  Cofactors: Mg(2+)
  Location: Cytoplasm
  Function: Catalyzes the specific phosphorylation of the 3-hydroxyl group of shikimic acid using ATP as a cosubstrate.
  Evidence for the pathway: by sequence model
Step 7 of 7: Chorismate synthase, gene aroC (RB6822), UniProt Q7UPN5, EC 4.2.3.5
  5-O-(1-carboxyvinyl)-3-phosphoshikimate = chorismate + phosphate [RHEA:21020]
  Cofactors: FMNH2
  Function: Catalyzes the anti-1,4-elimination of the C-3 phosphate and the C-6 proR hydrogen from 5-enolpyruvylshikimate-3-phosphate (EPSP) to yield chorismate, which is the branch point compound that serves as the starting substrate for the three terminal pathways of aromatic amino acid biosynthesis. This reaction introduces a second double bond into the aromatic ring system.
  Evidence for the pathway: by sequence model
